bremazocine
organism not stated, Comparative Toxicogenomics Database, MeSH C027248

Interactions in context:
- bremazocine binds to and results in increased activity of OPRK1 protein (PMID 8968362)
